iJB785: Plastoquinol biosynthesis
Organism: Synechococcus elongatus PCC 7942
4 reactions and 6 genes.

reaction | equation | compartment | EC | gene rule | PMID
CHRPL: Chorismate pyruvate lyase | Chorismate -> 4-Hydroxybenzoate + Pyruvate | cytosol | 4.1.3.40 | SYNPCC7942_RS00460 | -
HBZNPT: Hydroxybenzoate nonaprenyltransferase | 4-Hydroxybenzoate + All-trans-Nonaprenyl diphosphate -> 3-Nonaprenyl-4-hydroxybenzoate + Diphosphate | cytosol | - | SYNPCC7942_RS09965 | -
NPHBDC: Nonaprenyl-hydroxybenzoate decarboxylase | 3-Nonaprenyl-4-hydroxybenzoate + S-Adenosyl-L-methionine + H2O + NAD+ -> 2-Methyl-6-solanyl-1,4-benzoquinol + S-Adenosyl-L-homocysteine + CO2 + H+ + NADH | cytosol | - | SYNPCC7942_RS13180 and SYNPCC7942_RS10425 and SYNPCC7942_RS00685 | -
MSBENZMT: S-adenosyl-L-methionine:2-methyl-6-solanyl-1,4-benzoquinol C3  methyltransferase | 2-Methyl-6-solanyl-1,4-benzoquinol + S-Adenosyl-L-methionine -> S-Adenosyl-L-homocysteine + H+ + Plastoquinol | cytosol | - | SYNPCC7942_RS03055 | -

Genes: SYNPCC7942_RS00460, SYNPCC7942_RS03055, SYNPCC7942_RS09965, SYNPCC7942_RS13180, SYNPCC7942_RS10425, SYNPCC7942_RS00685